Kinetic measurements of one enzymatic reaction
Bacillus thermoglucosidasius: phenol 2-monooxygenase (EC 1.14.13.7), pheA2 (Q9LAG2). Source: Phenol hydroxylase from Bacillus thermoglucosidasius A7, a two-protein component monooxygenase with a dual role for FAD (PMID 12968028).
  forward direction; rate law Michaelis-Menten; recombinant; pH 7, 25 °C; concentration(NADH) 0.0002 M, kcat 1.4 s^-1
Clostridium acetobutylicum: NADH oxidase (H2O-forming) (EC 1.6.3.4), fprA2 (Q97GC0). Source: Reductive dioxygen scavenging by flavo-diiron proteins of Clostridium acetobutylicum (PMID 19084524).
  forward direction; cofactor Riboflavin-5-phosphate; rate law Michaelis-Menten; recombinant; 23 °C; kcat/Km(O2) 3e+05 M^-1 s^-1, concentration(NADH) 0.0002 M, kcat 5 s^-1, concentration(unknown compound) 1e-07 M, Km(O2) 1.6e-05 M, concentration(O2) 0 to 8e-05 M
Cupriavidus necator: NADH oxidase (H2O-forming) (EC 1.6.3.4), hmp (P39662). Source: Nitric-oxide dioxygenase activity and function of flavohemoglobins. sensitivity to nitric oxide and carbon monoxide inhibition (PMID 10922365).
  forward direction; cofactor FAD; pH 7.8, 37 °C; concentration(FAD) 1e-06 M, kcat 0.025 s^-1, concentration(NADH) 0.0001 M
Enterococcus faecalis: NADH dehydrogenase (EC 1.6.99.3).
  forward direction; rate law Mixed inhibition; pH 7.5, 25 °C; concentration(unknown compound) 3e-10 M, Ki(Azide) 0.0057 M, Vmax 1.083e-07 M s^-1, kcat 361.1 s^-1, Kd(NADH) 0.000105 M, concentration(NADH) 0 to 0.0001 M, concentration(O2) 0.00026 M, concentration(Azide) 0 to 0.04 M, Kd(Azide) 0.0265 M, Km(NADH) 2.9e-05 M
Enterococcus faecalis: NADH dehydrogenase (EC 1.6.99.3), nox (P37061). Source: The streptococcal flavoprotein NADH oxidase. II. Interactions of pyridine nucleotides with reduced and oxidized enzyme forms (PMID 2511196).
  forward direction
Enterococcus faecalis: NADH dehydrogenase (EC 1.6.99.3), nox (P37061). Source: Isolation and properties of an H2O-forming NADH oxidase from Streptococcus faecalis (PMID 3082630).
  forward direction; inhibited by Procion Blue MX-2G; rate law Inhibition; pH 6.7, 37 °C; concentration(O2) 0.0003 M, concentration(NADH) 5e-05 to 0.00015 M, Ki(Procion Blue MX-2G) 0.00028 M
  forward direction; inhibited by Procion Brown MX-GRN; rate law Inhibition; pH 6.7, 37 °C; concentration(NADH) 5e-05 to 0.00015 M, concentration(O2) 0.0003 M, Ki(Procion Brown MX-GRN) 0.00025 M
  forward direction; inhibited by Procion Orange MX-2R; rate law Inhibition; pH 6.7, 37 °C; concentration(O2) 0.0003 M, Ki(Procion Orange MX-2R) 8e-05 M, concentration(NADH) 5e-05 to 0.00015 M
  forward direction; inhibited by Procion Yellow MX-4R; rate law Inhibition; pH 6.7, 37 °C; concentration(NADH) 5e-05 to 0.00015 M, concentration(O2) 0.0003 M, Ki(Procion Yellow MX-4R) 5.6e-05 M
  forward direction; inhibited by Procion Red MX-5B; rate law Inhibition; pH 6.7, 37 °C; concentration(O2) 0.0003 M, Ki(Procion Red MX-5B) 5e-05 M, concentration(NADH) 5e-05 to 0.00015 M
  forward direction; inhibited by Procion Yellow H-E4R; rate law Inhibition; pH 6.7, 37 °C; concentration(O2) 0.0003 M, concentration(NADH) 5e-05 to 0.00015 M, Ki(Procion Yellow H-E4R) 4.5e-05 M
  forward direction; inhibited by Procion Orange H-ER; rate law Inhibition; pH 6.7, 37 °C; concentration(NADH) 5e-05 to 0.00015 M, concentration(O2) 0.0003 M, Ki(Procion Orange H-ER) 2.4e-05 M
  forward direction; inhibited by Procion Red H-E3B; rate law Inhibition; pH 6.7, 37 °C; concentration(O2) 0.0003 M, concentration(NADH) 5e-05 to 0.00015 M, Ki(Procion Red H-E3B) 1.2e-05 M
  forward direction; inhibited by Procion Blue H-ERD; rate law Inhibition; pH 6.7, 37 °C; Ki(Procion Blue H-ERD) 4.8e-06 M, concentration(NADH) 5e-05 to 0.00015 M, concentration(O2) 0.0003 M
  forward direction; inhibited by Procion Green H-E4BD; rate law Inhibition; pH 6.7, 37 °C; concentration(O2) 0.0003 M, Ki(Procion Green H-E4BD) 2.3e-06 M, concentration(NADH) 5e-05 to 0.00015 M
  forward direction; cofactor FAD; pH 6.7, 37 °C; concentration(O2) 0.0003 M, Km(NADH) 4.1e-05 M, concentration(NADH) 0 to 0.000157 M, concentration(FAD) 0.00015 M
  forward direction; inhibited by Procion Green H-E4BD; rate law Inhibition; pH 6.7, 37 °C; concentration(NADH) 5e-05 to 0.00015 M, concentration(O2) 0.0003 M, Ki(Procion Green H-E4BD) 9e-07 M
Escherichia coli: NADH oxidase (H2O-forming) (EC 1.6.3.4), hmp (P24232). Source: Nitric-oxide dioxygenase activity and function of flavohemoglobins. sensitivity to nitric oxide and carbon monoxide inhibition (PMID 10922365).
  forward direction; cofactor FAD; pH 7.8, 37 °C; concentration(FAD) 1e-06 M, concentration(NADH) 0.0001 M, kcat 0.171 s^-1
Lactococcus lactis subsp. cremoris: NADH dehydrogenase (EC 1.6.99.3).
  forward direction; recombinant; pH 7, 25 °C; concentration(unknown compound) 2.27e-08 M, Km(O2) 2e-06 M, concentration(NADH) 0.00029 M, concentration(O2) 1.45e-05 M
  forward direction; rate law Michaelis-Menten; pH 7, 25 °C; Km(NADH) 4.1e-06 ± 5e-07 M, concentration(NADH) 0 to 0.0003 M, Vmax 0.001383 ± 8.333e-05 mol s^-1 g^-1
Lactococcus lactis subsp. lactis: dihydroorotate dehydrogenase (fumarate) (EC 1.3.98.1), pyrDB (Q9CFW8), pyrK (Q9CFW7), pyrK (Q9CFW7). Source: Lys-D48 is required for charge stabilization, rapid flavin reduction, and internal electron transfer in the catalytic cycle of dihydroorotate dehydrogenase B of Lactococcus lactis (PMID 16624811).
  forward direction
  forward direction; rate law Michaelis-Menten; recombinant; pH 8, 25 °C; kcat 11.7 ± 0.3 s^-1, concentration(NADH) 0.00014 M
Lactococcus lactis subsp. lactis: dihydroorotate dehydrogenase (fumarate) (EC 1.3.98.1), pyrDB (Q9CFW8), pyrK (Q9CFW7), pyrDB (Q9CFW8). Source: Lys-D48 is required for charge stabilization, rapid flavin reduction, and internal electron transfer in the catalytic cycle of dihydroorotate dehydrogenase B of Lactococcus lactis (PMID 16624811).
  forward direction; rate law Michaelis-Menten; recombinant; pH 8, 25 °C; concentration(O2) 0.000258 M, Km(NADH) 5.6e-06 ± 9e-07 M
Mus musculus: With NAD(+) or NADP(+) as acceptor (EC 1.1.1), Aifm1 (Q9Z0X1). Source: Redox-dependent changes in molecular properties of mitochondrial apoptosis-inducing factor (PMID 18167347).
  forward direction; kcat/Km(NADH) 300 M^-1 s^-1, Km(NADH) 0.00014 ± 1e-05 M, kcat 0.04167 ± 0.003333 s^-1
Saccharomyces cerevisiae: NADH oxidase (H2O-forming) (EC 1.6.3.4), YHB1 (P39676). Source: Nitric-oxide dioxygenase activity and function of flavohemoglobins. sensitivity to nitric oxide and carbon monoxide inhibition (PMID 10922365).
  forward direction; cofactor FAD; pH 7.8, 37 °C; concentration(NADH) 0.0001 M, concentration(FAD) 1e-06 M, kcat 0.021 s^-1

Reaction: 2 NADH + 2 H+ + O2 <-> 2 NAD+ + 2 H2O (SABIO-RK)
KEGG Reaction: R10517
MetaNetX Reaction: MNXR113850
Rhea Reaction: 37799
MetaCyc Reaction: RXN-14692